# hsa-miR-4802-5p

Organism: Homo sapiens
Source: miRTarBase
Content: experimentally tested microRNA to target interactions; genes are those of the organism named

Weak evidence from HITS-CLIP, PMID 23313552 (2):
- PTPDC1 (protein tyrosine phosphatase domain containing 1)
- ZFP91 (ZFP91 zinc finger protein, atypical E3 ubiquitin ligase)

Weak evidence from HITS-CLIP, PMID 23824327 (4):
CRISPLD2, ATIC, CD180, RBMS2

Weak evidence from HITS-CLIP, PMID 27418678 (4):
- ZNF431 (zinc finger protein 431)
- DNAL1 (dynein axonemal light chain 1)
- SLITRK3 (SLIT and NTRK like family member 3)
- PIGM (phosphatidylinositol glycan anchor biosynthesis class M)

Weak evidence from HITS-CLIP, PMID 28735896 (1):
HSF2

Weak evidence from PAR-CLIP, PMID 20371350 (8):
EIF4A1 ERCC8 IRF2BP2 LLPH MEX3A PEG10 RIMBP3C RUNX3

Weak evidence from PAR-CLIP, PMID 21572407 (7):
SLC35E3 ZC3H4 NAP1L1 MAF CCNG1 ZFP82 NAA30

Weak evidence from PAR-CLIP, PMID 22100165 (1):
CNNM2

Weak evidence from PAR-CLIP, PMID 23446348 (8):
BACH1, CCNT1, MED28, PARVG, RAB5B, RUNX1T1, SLC35E1, ZNF12

Weak evidence from PAR-CLIP, PMID 23592263 (35):
AVL9 YWHAG XPNPEP3 PLXND1 SRSF1 TMEM214 VPS37C CCDC117 SMG1 SMIM7 SMYD1 HECTD1 POFUT2 ZNF843 BCL9L RRM2 ZBTB45 ANK1 KCND3 MPDU1 ZSCAN29 PCSK9 TTC39C YARS1 SRGAP1
FBLIM1 CEP97 ZNF689 PSMF1 FN3K GNPNAT1 ZBTB39 C19orf53 TMEM81 ZNF444

Weak evidence from PAR-CLIP, PMID 24398324 (4):
DNAJB9, GIGYF1, PSMD7, SLC5A6

Weak evidence from PAR-CLIP, PMID 26701625 (11):
PIP4K2C, SPATA2, GATAD2A, NCOR2, HIC2, KDM2A, RNF40, RPL13A, REPIN1, NIBAN2, UBE2D3

Weak evidence from PAR-CLIP, PMID 27292025 (5):
DOCK11, KRTAP9-6, RNF125, ZNF805, TTC22
